Curated chemical-gene interactions, Comparative Toxicogenomics Database
Organism: Homo sapiens

Effects on cell and tissue processes:
- the compound results in decreased histamine secretion mediated by immunoglobulin, in Intestines, Mast Cells (PMID 2448357)
- the compound results in decreased histamine secretion mediated by immunoglobulin, in Lung, Mast Cells (PMID 2448357)

Compound: doxantrazole (MeSH C010134)
